(3R)-hydroxy-(13Z)-docosenoyl-CoA = (2E,13Z)-docosadienoyl-CoA + H2O
Rhea reaction RHEA:39259

Left side:
- (3R)-hydroxy-(13Z)-docosenoyl-CoA [(3R,13Z)-3-hydroxydocosenoyl-CoA(4−)]: CHEBI:76389; formula C43H72N7O18P3S, charge -4; SMILES CCCCCCCC/C=C\CCCCCCCCC[C@@H](O)CC(=O)SCCNC(=O)CCNC(=O)[C@H](O)C(C)(C)COP(=O)([O-])OP(=O)([O-])OC[C@H]1O[C@@H](n2cnc3c(N)ncnc32)[C@H](O)[C@@H]1OP(=O)([O-])[O-]
Right side:
- (2E,13Z)-docosadienoyl-CoA [(2E,13Z)-docosadienoyl-CoA(4−)]: CHEBI:76391; formula C43H70N7O17P3S, charge -4; SMILES CCCCCCCC/C=C\CCCCCCCCC/C=C/C(=O)SCCNC(=O)CCNC(=O)[C@H](O)C(C)(C)COP(=O)([O-])OP(=O)([O-])OC[C@H]1O[C@@H](n2cnc3c(N)ncnc32)[C@H](O)[C@@H]1OP(=O)([O-])[O-]
- H2O [water]: CHEBI:15377; formula H2O, charge 0; SMILES O
Reaction SMILES (left to right): CCCCCCCC/C=C\CCCCCCCCC[C@@H](O)CC(=O)SCCNC(=O)CCNC(=O)[C@H](O)C(C)(C)COP(=O)([O-])OP(=O)([O-])OC[C@H]1O[C@@H](N2C=NC3=C2N=CN=C3N)[C@H](O)[C@@H]1OP(=O)([O-])[O-]>>CCCCCCCC/C=C\CCCCCCCCC/C=C/C(=O)SCCNC(=O)CCNC(=O)[C@H](O)C(C)(C)COP(=O)([O-])OP(=O)([O-])OC[C@H]1O[C@@H](N2C=NC3=C2N=CN=C3N)[C@H](O)[C@@H]1OP(=O)([O-])[O-].[H]O[H]
Status: approved, chemically balanced.
Gene Ontology function: GO:0080023 (2E)-enoyl-CoA hydratase activity
Specific form of: a long-chain (3R)-hydroxyacyl-CoA = a long-chain (2E)-enoyl-CoA + H2O (RHEA:78931)

Enzymes curated in Swiss-Prot (3 proteins, 3 organisms):
- Homo sapiens (Human): HSD17B4, Peroxisomal multifunctional enzyme type 2 (P51659; physiological direction right-to-left; curator inference; PMID:15060085)
- Mus musculus (Mouse): Hsd17b4, Peroxisomal multifunctional enzyme type 2 (P51660; physiological direction right-to-left; by similarity)
- Rattus norvegicus (Rat): Hsd17b4, Peroxisomal multifunctional enzyme type 2 (P97852; physiological direction right-to-left; by similarity)

Literature: PMID:18554506
